Drug: Filgotinib hydrochloride (USAN)
KEGG drug D10872

Properties:
- Formula: C21H23N5O3S. 3H2O. HCl
- Exact mass: 515.1605
- Mol weight: 516.01

Efficacy:
- Anti-inflammatory, Janus kinase (JAK) inhibitor

Targets:
- JAK1

Pathways of the targets:
- JAK-STAT signaling pathway (hsa04630)
- Th1 and Th2 cell differentiation (hsa04658)
- Th17 cell differentiation (hsa04659)

Metabolism:
- Enzyme: CES1, CES2

Class:
- Anti-inflammatory
- DG01985  Disease modifying anti-rheumatic drug (DMARD)
- DG02020  JAK inhibitor
- Metabolizing enzyme substrate
- DG02970  CES substrate
- DG03241  CES1 substrate
- DG03192  CES2 substrate

Classification:
- Anatomical Therapeutic Chemical (ATC) classification > L ANTINEOPLASTIC AND IMMUNOMODULATING AGENTS > L04 IMMUNOSUPPRESSANTS > L04A IMMUNOSUPPRESSANTS > L04AF Janus-associated kinase (JAK) inhibitors > L04AF04 Filgotinib
- Drug groups > Anti-inflammatory > DG01985  Disease modifying anti-rheumatic drug (DMARD) > DG02020  JAK inhibitor > DG01991  Filgotinib
- Drug groups > Metabolizing enzyme substrate > DG02970  CES substrate > DG03241  CES1 substrate > DG01991  Filgotinib
- Drug groups > Metabolizing enzyme substrate > DG02970  CES substrate > DG03192  CES2 substrate > DG01991  Filgotinib
- Target-based classification of drugs > Protein kinases > Non-receptor tyrosine kinases > JAK family > JAK1
- Drug metabolizing enzymes and transporters [br08309.html] > Drug metabolizing enzymes

Comment:
- Treatment of inflammatory conditions, autoimmune diseases
- ATC code: L04AF04
- Chemical structure group: DG01991
- Product (DG01991): D11106<JP>

Cross-references:
- CAS: 1540859-07-1
- PubChem: 319902672
